# 3alpha,7alpha-Dihydroxy-5beta-cholestane
KEGG compound C05452
Also called: 5beta-Cholestane-3alpha,7alpha-diol

## Properties
- Formula: C27H48O2
- Exact mass: 404.3654
- Mol weight: 404.67

## Reactions
- 3alpha,7alpha-Dihydroxy-5beta-cholestane + Oxygen + 2 H+ + 2 Reduced adrenal ferredoxin <=> 3alpha,7alpha,26-Trihydroxy-5beta-cholestane + H2O + 2 Oxidized adrenal ferredoxin (R04806, EC 1.14.15.15)
- 3alpha,7alpha-Dihydroxy-5beta-cholestane + NAD+ <=> 7alpha-Hydroxy-5beta-cholestan-3-one + NADH + H+ (R04818, EC 1.1.1.50)
- 3alpha,7alpha-Dihydroxy-5beta-cholestane + NADP+ <=> 7alpha-Hydroxy-5beta-cholestan-3-one + NADPH + H+ (R04819, EC 1.1.1.50)
- 3alpha,7alpha-Dihydroxy-5beta-cholestane + [Reduced NADPH---hemoprotein reductase] + Oxygen <=> 3alpha,7alpha,12alpha-Trihydroxy-5beta-cholestane + [Oxidized NADPH---hemoprotein reductase] + H2O (R07204, EC 1.14.14.139)

## Pathways
- Primary bile acid biosynthesis (map00120)
- Metabolic pathways (map01100)

## Modules
- Bile acid biosynthesis, cholesterol => cholate/chenodeoxycholate (M00104)

## Classification
- Lipids > ST  Sterol lipids > ST04 Bile acids and derivatives > ST0403 C27 bile acids, alcohols, and derivatives

## Cross-references
- PubChem: 7814
- ChEBI: 28047
- LIPIDMAPS: LMST04030109
- J-GLOBAL: J608.249A
